Schematic presentation of the proposed effects of melatonin against ANIT-induced intrahepatic cholestasis
Melatonin ameliorates ANIT-induced cholestasis by activating Nrf2 through a PI3K/Akt-dependent pathway in rats. Yunzhou Li, et al. Mol Med Rep. 2019 Feb;19(2):1185-1193. PMC6323259, F4

Schematic presentation of the proposed effects of melatonin against ANIT-induced intrahepatic cholestasis. ANIT, α-naphthyl isothiocyanate; GCLC, glutamate cysteine ligase catalytic subunit; GCLM, glutamate cysteine ligase modifier subunit; Nrf2, nuclear factor-erythroid 2-related factor-2; ARE, antioxidant response element; GSH, glutathione; GGT, γ-glutamyl transferase; PI3K, phosphoinositide-3 kinase; KEAP1, Kelch-like ECH-associated protein 1.

Candidate Homo sapiens genes, from OCR of the figure and alias matching: GCLC, GCLM, KEAP1
